Organism: Homo sapiens

Receptors in cell-cell communication lists:
AR (Androgen receptor): listed by CellChatDB v2, CellPhoneDB v5; Testosterone signalling; non-protein signaling; Signaling by Steroids; ligand-receptor

Ligand: Testosterone (made or released through AKR1D1)